SPINT1 (serine peptidase inhibitor, Kunitz type 1)
Signalling relations curated in SPIKE. Organism: Homo sapiens.

Interacts with: UBQLN4 (IP) [PMID 16713569]; TENT5A (IP) [PMID 15231748, 16713569]; HGFAC (IP) [PMID 16713569]; ST14 (IP) [PMID 16713569]